abscisic acid 8'-hydroxylase / abscisic acid 9'-hydroxylase (abscisic acid 8'-hydroxylase / abscisic acid 9'-hydroxylase 1, CYP707A1, UniProt Q949P1)

Organism: Arabidopsis thaliana
EC: 1.14.13.-;1.14.13.93

Function
Abscisic acid 8'-hydroxylase / abscisic acid 9'-hydroxylase is a membrane-associated enzyme that catalyzes reactions in the phaseic acid and neophaseic acid biosynthesis pathways whereby abscisic acid is converted into 8'-hydroxyabscisate and 9'-hydroxyabscisate. In Arabidopsis thaliana, this enzyme is encoded by 4 differentially expressed genes (CYP707A1, CYP707A2, CYP707A3, and CYP707A4).

Reactions catalysed
(S)-Abscisic acid + NADPH + Hydrogen Ion + Oxygen => 9'-hydroxyabscisate + NADP + Water
(S)-Abscisic acid + NADPH + Hydrogen Ion + Oxygen => 8'-hydroxyabscisate + NADP + Water